hsa-miR-296-3p
Organism: Homo sapiens
Identifier: MIMAT0004679

Regulation collected from pathway and interaction resources:
- DNMT1 (DNA (cytosine-5)-methyltransferase 1) represses transcription of hsa-miR-296-3p [TransmiR; PMID 26898758]
- MYCN (N-myc proto-oncogene protein) represses transcription of hsa-miR-296-3p [TransmiR; PMID 27167114]